TeO2 (cpd24493) in ModelSEED biochemistry

formula O3Te, charge -2, mass 178.0; SMILES O=[Te]([O-])[O-]; InChIKey SITVSCPRJNYAGV-UHFFFAOYSA-L

Synonyms: CPD0-2380; TeO3(2-); Tellurate (TeO3(2-)); Tellurite_ion; [TeO3](2-); tellurite; tellurite ion; trioxidotellurate(2-)

MetaCyc CPD-4544, CPD0-2380; ChEBI 30477

Formed in:
- Na+ [outside] + TeO2 [outside] <=> Na+ [inside] + TeO2 [inside] (rxn44390)
- H+ [outside] + TeO2 [outside] <=> H+ [inside] + TeO2 [inside] (rxn46429)
Consumed in:
- S-Adenosyl-L-methionine + TeO2 <=> S-Adenosyl-homocysteine + methylated tellurite (rxn26439, EC 2.1.1.265)
- TeO2 + Donor-H2 <=> Acceptor + CPD-16009 (rxn42566, EC 1.97.1.-)